yrkN
Bacillus subtilis 168, DBTBS 4.1

Genes
Genes Synonyms Direction Genome position Function COG ID
yrkN
+ 2707127..2707684

 

Operon evidence: Genome analysis
Reference: Ogura M, et al. (2008)

Promoters

Binding factor Regulation Location Absolute position Binding seq.(cis-element) Experimental evidence
YrkP Positive -300:-212 2706827..2706917 ACTATTTTTGTAACTTTTCGCAGGAAAAATTCGAGAATGATGACAAATCCCGCATACGACACTTAATACGGTAGTGAACAATAGTAAATTA Ogura M, et al. (2008): GS FT RG

Terminator

Terminator sequence Absolute position Position from stop codon Free energy [kcal/mol] Downstream of
GCGAGATGCCGCAGAGAGTTGCTGGTAACTTTTTTATATTTCAT
      >>>>>>>>    <<<<<<<<<
2707704..2707724
20..40
-10.1
yrkN
